4-chloronitrobenzene
Rattus, Comparative Toxicogenomics Database, MeSH C010407

Interactions in context:
- GSTM1 protein affects the metabolism of [4-chloronitrobenzene analog co-treated with Glutathione] (PMID 8867999)
